Relations of Homo sapiens BPGM in Comparative Toxicogenomics Database, through Pathway Commons
Pathway Commons computed the links between genes from records about chemicals. Many just mean that two genes share a chemical or a treatment in the cited papers.

BPGM has its state changed by AQP7 [PMID 11972053, 32406909]; AQP9 [PMID 11972053, 19341753, 32406909]; AS3MT [PMID 28537708, 32406909]; CTSL [PMID 23968587, 32406909]; GSTO1 [PMID 16930657, 32406909]; PNP [PMID 12928150, 19248796, 32406909]; SLCO1B1 [PMID 16479312, 32406909].
BPGM is affected by (-)-epigallocatechin 3-gallate [PMID 16084531]; 17beta-estradiol [PMID 20660070]; 2,3,7,8-tetrachlorodibenzodioxine [PMID 21215274, 23152189, 33387578]; 4,4'-sulfonyldiphenol [PMID 31121516]; CGP 52608 [PMID 28238834]; CH-223191 [PMID 23152189]; Delta(9)-tetrahydrocannabinol [PMID 32103029]; Licochalcone B [PMID 33647349]; N-acetyl-L-cysteine [PMID 16084531]; alpha-naphthoflavone [PMID 23152189]; arsenite(3-) [PMID 32406909]; benzo[a]pyrene [PMID 27901495]; beta-naphthoflavone [PMID 32858204]; bisphenol A [PMID 31601247, 31675489]; copper(II) sulfate [PMID 19549813]; daidzein [PMID 27424125]; daidzein 7-O-beta-D-glucoside [PMID 27424125]; decabromodiphenyl ether [PMID 31675489]; dicrotophos [PMID 28302478]; dinophysistoxin 1 [PMID 28939011]; formaldehyde [PMID 23649840]; genistein [PMID 27424125]; genistein 7-O-beta-D-glucoside [PMID 27424125]; glycidyl methacrylate [PMID 36641056]; glycitein [PMID 27424125].
BPGM is affected by glycitin [PMID 27424125]; hydralazine [PMID 17183730]; leflunomide [PMID 28988120]; methyl methanesulfonate [PMID 23649840, 26011545]; methylarsonous acid [PMID 24625837]; methylisothiazolinone [PMID 31629900]; okadaic acid [PMID 28939011]; progesterone [PMID 20660070]; sodium arsenite [PMID 23648393]; sunitinib [PMID 31533062]; urethane [PMID 28818685]; valproic acid [PMID 17183730, 25979313, 29154799]; zoledronic acid [PMID 24714768].
BPGM is in a complex with G3BP1; RORA.